Pathway: AMP biosynthesis via de novo pathway
Organism: Staphylococcus aureus (strain MW2)

Class: Purine metabolism

Sub-pathway: AMP from IMP
Step 1 of 2: Adenylosuccinate synthetase, gene purA (MW0017), UniProt Q8NYX6, EC 6.3.4.4
  IMP + L-aspartate + GTP = N(6)-(1,2-dicarboxyethyl)-AMP + GDP + phosphate + 2 H(+) [RHEA:15753]
  Cofactors: Mg(2+)
  Location: Cytoplasm
  Evidence for the pathway: by sequence model
Step 2 of 2: Adenylosuccinate lyase, gene purB (MW1849), UniProt Q7A0G9, EC 4.3.2.2
  N(6)-(1,2-dicarboxyethyl)-AMP => fumarate + AMP [RHEA:16853]
  (2S)-2-[5-amino-1-(5-phospho-beta-D-ribosyl)imidazole-4-carboxamido]succinate => 5-amino-1-(5-phospho-beta-D-ribosyl)imidazole-4-carboxamide + fumarate [RHEA:23920]
